Organism: Dickeya dadantii (strain 3937) (Erwinia chrysanthemi (strain 3937))

Member: Glucans biosynthesis protein G, gene opgG (Dda3937_03564), UniProt Q9F496
  Location: Periplasm
  Function: Involved in the biosynthesis of osmoregulated periplasmic glucans (OPGs). Seems to be required for pathogenicity.
Member: Glucans biosynthesis glucosyltransferase H, gene opgH (Dda3937_03563), UniProt Q9F495, EC 2.4.1.-
  Location: Cell inner membrane; Multi-pass membrane protein
  Function: Involved in the biosynthesis of osmoregulated periplasmic glucans (OPGs). Seems to be required for pathogenicity.
  Evidence for the pathway: by sequence model

Pathway: osmoregulated periplasmic glucan (OPG) biosynthesis (glycan metabolism) in Dickeya dadantii (strain 3937) (Erwinia chrysanthemi (strain 3937)).
